One subsystem of Published model iRS1597, a genome-scale metabolic model of Arabidopsis thaliana: 8 reactions and 4 genes.
The model file names no subsystems; reactions are grouped by the subsystem or pathway that their identifiers have in BiGG, VMH, KEGG or MetaCyc, so a group may be only a fragment of its pathway.

1. (R,R)-Butane-2,3-diol:NAD+ oxidoreductase
   NADH + H+ + (R)-Acetoin -> NAD+ + (R,R)-Butane-2,3-diol  (cytoplasm)
   Genes: AT5G06580

2. 3-Butyn-1-al:NAD+ oxidoreductase
   H2O + NAD+ + 3-Butyn-1-al -> NADH + 2 H+ + 3-Butynoate  (cytoplasm)
   Genes: ALDH7B4

3. 4-hydroxybutyryl-CoA dehydratase
   4-Hydroxybutyryl-CoA <-> H2O + Vinylacetyl-CoA  (cytoplasm)
   Genes: AT2G22230

4. R04254
   (R)-3-Hydroxybutanoyl-CoA -> CoA + Poly-beta-hydroxybutyrate  (cytoplasm)
   Genes: CTF7

5. R04254
   (R)-3-Hydroxybutanoyl-CoA -> CoA + Poly-beta-hydroxybutyrate  (mitochondrion)
   Genes: CTF7

6. R04254
   (R)-3-Hydroxybutanoyl-CoA -> CoA + Poly-beta-hydroxybutyrate  (plastid)
   Genes: CTF7

7. R04254
   (R)-3-Hydroxybutanoyl-CoA -> CoA + Poly-beta-hydroxybutyrate  (peroxisome)
   Genes: CTF7

8. acetyl-CoA: 4-hydroxybutanoate CoA transferase
   Acetate + 4-Hydroxybutyryl-CoA -> Acetyl-CoA + 4-Hydroxybutanoic acid  (cytoplasm)

Genes: AT5G06580, ALDH7B4, AT2G22230, CTF7

Subsystem: Butanoate metabolism